Pathway: protoporphyrin-IX biosynthesis
Organism: Prochlorococcus marinus (strain MIT 9515)

Class: Porphyrin-containing compound metabolism

Sub-pathway: 5-aminolevulinate from L-glutamyl-tRNA(Glu)
Step 1 of 2: Glutamyl-tRNA reductase, gene hemA (P9515_08151), UniProt A2BW63, EC 1.2.1.70
  (S)-4-amino-5-oxopentanoate + tRNA(Glu) + NADP(+) = L-glutamyl-tRNA(Glu) + NADPH + H(+) [RHEA:12344]
  Function: Catalyzes the NADPH-dependent reduction of glutamyl-tRNA(Glu) to glutamate 1-semialdehyde (GSA).
  Evidence for the pathway: by sequence model
Step 2 of 2: Glutamate-1-semialdehyde 2,1-aminomutase, gene hemL (P9515_05471), UniProt A2BVE5, EC 5.4.3.8
  (S)-4-amino-5-oxopentanoate = 5-aminolevulinate [RHEA:14265]
  Cofactors: pyridoxal 5'-phosphate
  Location: Cytoplasm
  Evidence for the pathway: by sequence model

Sub-pathway: coproporphyrinogen-III from 5-aminolevulinate
Step 2 of 4: Porphobilinogen deaminase, gene hemC (P9515_05591), UniProt A2BVF7, EC 2.5.1.61
  4 porphobilinogen + H2O = hydroxymethylbilane + 4 NH4(+) [RHEA:13185]
  Cofactors: dipyrromethane
  Evidence for the pathway: by sequence model
Step 4 of 4: Uroporphyrinogen decarboxylase, gene hemE (P9515_06481), UniProt A2BVP6, EC 4.1.1.37
  uroporphyrinogen III + 4 H(+) = coproporphyrinogen III + 4 CO2 [RHEA:19865]
  Location: Cytoplasm
  Evidence for the pathway: by sequence model

Sub-pathway: protoporphyrinogen-IX from coproporphyrinogen-III (O2 route)
Step 1 of 1: Oxygen-dependent coproporphyrinogen-III oxidase, gene hemF (P9515_17691), UniProt A2BYW5, EC 1.3.3.3
  coproporphyrinogen III + O2 + 2 H(+) = protoporphyrinogen IX + 2 CO2 + 2 H2O [RHEA:18257]
  Cofactors: a divalent metal cation
  Location: Cytoplasm
  Function: Involved in the heme and chlorophyll biosynthesis. Catalyzes the aerobic oxidative decarboxylation of propionate groups of rings A and B of coproporphyrinogen-III to yield the vinyl groups in protoporphyrinogen-IX.
  Evidence for the pathway: by sequence model
